# HrcA regulon

Organism: Staphylococcus aureus subsp. aureus N315
Source: RegPrecise 3
Regulator type: Transcription factor
Regulation mode: repressor
Size: 6 genes in 2 operons
Method: comparative genomics reconstruction; positions are relative to the first gene's start codon

Regulated operons:
Operon groES-groEL
  Site: TTAGCACTCTTTAATGTTAAGTGCTAA at -54 (score 6.9)
  groES (SA1837): chaperonin GroES protein
  groEL (SA1836): chaperonin GroEL protein
Operon hrcA-grpE-dnaK-dnaJ
  Site: TTAGCACTTGAGATAAGTGAGTGCTAA at -38 (score 6.8)
  hrcA (SA1411): heat-inducible transcription repressor HrcA
  grpE (SA1410): heat shock molecular chaperone protein GrpE
  dnaK (SA1409): chaperone protein DnaK
  dnaJ (SA1408): chaperone protein dnaJ

Biological process: Heat shock response
Effector: Heat shock
Regulator family: HrcA
Regulator locus tag: SA1411
Regulog: HrcA - Staphylococcaceae
